Possible Homo sapiens genes, matched automatically to the figure's text: CEP164, SCLT1, FBF1, C2CD3, CEP89, CEP83

Caption: Centriole and cilium biogenesis. (A) Regulation of centriole biogenesis during the cell cycle. In the G1/S phase of proliferating cells, assembly of new centrioles are initiated on both the mother centriole and the daughter centriole, creating two mother-daughter centriole pairs. The newly formed centrioles elongate throughout the G2 phase. In the late G2 phase, the daughter centriole from the previous cell cycle acquires distal appendages and subdistal appendages by sequential recruitment of their structural components. Subdistal appendages anchor microtubules and facilitate the formation of the pericentriolar material. To initiate the M phase, the two pairs of centrosomes separate, migrate to the opposite poles of the cells and establish bipolar spindles. Upon exit from cell cycle, the mother centriole docks to the plasma membrane by distal appendages for cilium assembly in response to specific developmental and/or environmental signals. (B) Intracellular pathway of cilium biogenesis. Ciliogenesis is initiated by docking of preciliary vesicles from the Golgi apparatus and recycling endosomes to distal appendages. These vesicles subsequently merge to form a large ciliary vesicle containing machineries for the maturation of the mother centriole and the trafficking of nascent cilia. Upon CP110 removal, the intraflagellar transport (IFT) complexes (IFT-A, pink oval and IFT-B, blue oval) and motor proteins (kinesin-2 motors, red ball and dynein-2 motors, purple ball) are recruited to distal appendages. The transition zone emerges shortly after the recruitment of IFT machineries and is characteristic of the Y-links. The ciliary axoneme elongates and the ciliary membrane extends with the transport of ciliary proteins and building blocks, forming the ciliary sheath. Fusion of the ciliary sheath with the plasma membrane exposes the primary cilia to the external environment.
Paper: Primary cilia biogenesis and associated retinal ciliopathies. Holly Y. Chen, et al. Semin Cell Dev Biol. ;110:70-88. PMC7855621, F2
Pathway figure: Centriole and cilium biogenesis
